KEGG metabolic pathway "Valine, leucine and isoleucine degradation"
Comparison of protein coding gene contents of the fungal phyla Pezizomycotina and Saccharomycotina. Mikko Arvas, et al. BMC Genomics. 2007;8:325-325. PMC2045113, F6

The KEGG metabolic pathway "Valine, leucine and isoleucine degradation". Enzymes found in S. cerevisiae according to SGD and KEGG are filled with green and in M. grisea according to KEGG circled in orange. Enzymes found in clusters corresponding to Funcat categories 01.01.11.02 -01.01.11.04 enriched in the region C: "Saccharomycotina absent" in Table 3 are filled with pink.
